CCT4 (chaperonin containing TCP1, subunit 4 (delta))
Signalling relations curated in SPIKE. Organism: Homo sapiens.

Interacts with: MAP3K3 (Y2H) [PMID 14743216, 17145710]; MAP3K1 (Y2H) [PMID 14743216, 17145710]; YWHAZ [PMID 15161933]; RELA (Y2H) [PMID 14743216, 17145710]; MED9 (Y2H) [PMID 17145710]; TBK1 (Y2H) [PMID 14743216, 17145710]